# N-Desmethyltamoxifen + NADPH + Oxygen + H+ <=> Endoxifen + NADP+ + H2O
KEGG reaction R08270

[Equation]
N-Desmethyltamoxifen + NADPH + Oxygen + H+ <=> Endoxifen + NADP+ + H2O

[Compounds]
H2O (C00001, H2O)
NADPH (C00005, C21H30N7O17P3)
NADP+ (C00006, C21H29N7O17P3)
Oxygen (C00007, O2)
H+ (C00080, H)
N-Desmethyltamoxifen (C16546, C25H27NO)
Endoxifen (C16547, C25H27NO2)

[Substrate-product pairs]
NADPH / NADP+ (RC00001)
N-Desmethyltamoxifen / Endoxifen (RC00490)

[Pathways]
Drug metabolism - cytochrome P450 (map00982)

[Enzymes]
unspecific monooxygenase (EC 1.14.14.1)

[Orthologs]
cytochrome P450 family 2 subfamily D6 (CYP2D6, K17712): human 107987478, CYP2D6, CYP2D7

[Comment]
CYP2D6
